Equation: butanoyl-CoA + phosphate = butanoyl phosphate + CoA
Left side:
- butanoyl-CoA [butyryl-CoA(4−)]: CHEBI:57371; formula C25H38N7O17P3S, charge -4; SMILES CCCC(=O)SCCNC(=O)CCNC(=O)[C@H](O)C(C)(C)COP(=O)([O-])OP(=O)([O-])OC[C@H]1O[C@@H](n2cnc3c(N)ncnc32)[C@H](O)[C@@H]1OP(=O)([O-])[O-]
- phosphate [hydrogenphosphate]: CHEBI:43474; formula HO4P, charge -2; SMILES O=P([O-])([O-])O
Right side:
- butanoyl phosphate [butanoyl phosphate(2−)]: CHEBI:58079; formula C4H7O5P, charge -2; SMILES CCCC(=O)OP(=O)([O-])[O-]
- CoA [coenzyme A(4−)]: CHEBI:57287; formula C21H32N7O16P3S, charge -4; SMILES CC(C)(COP(=O)([O-])OP(=O)([O-])OC[C@H]1O[C@@H](n2cnc3c(N)ncnc32)[C@H](O)[C@@H]1OP(=O)([O-])[O-])[C@@H](O)C(=O)NCCC(=O)NCCS
Reaction SMILES (left to right): CCCC(=O)SCCNC(=O)CCNC(=O)[C@H](O)C(C)(C)COP(=O)([O-])OP(=O)([O-])OC[C@H]1O[C@@H](N2C=NC3=C2N=CN=C3N)[C@H](O)[C@@H]1OP(=O)([O-])[O-].O=P([O-])([O-])O>>CCCC(=O)OP(=O)([O-])[O-].CC(C)(COP(=O)([O-])OP(=O)([O-])OC[C@H]1O[C@@H](N2C=NC3=C2N=CN=C3N)[C@H](O)[C@@H]1OP(=O)([O-])[O-])[C@@H](O)C(=O)NCCC(=O)NCCS
Status: approved, chemically balanced.

Enzymes curated in Swiss-Prot (3 proteins, 3 organisms):
- Bacillus subtilis (strain 168): yqiS (P54530)
- Clostridium acetobutylicum (strain ATCC 824 / DSM 792 / JCM 1419 / IAM 19013 / LMG 5710 / NBRC 13948 / NRRL B-527 / VKM B-1787 / 2291 / W): ptb (P58255)
- Clostridium beijerinckii (strain ATCC 51743 / NCIMB 8052) (Clostridium acetobutylicum): ptb (Q05624)

Literature: PMID:11400055, PMID:13840823

Enzyme classification: EC 2.3.1.19, phosphate butyryltransferase
Gene Ontology function: GO:0050182 phosphate butyryltransferase activity
Cross-references: MetaCyc PHOSPHATE-BUTYRYLTRANSFERASE-RXN; KEGG R01174
Rhea entry RHEA:20892.
